E2 ubiquitin-conjugating enzyme
EC 2.3.2.23
Class: Transferases > Acyltransferases > Aminoacyltransferases
Systematic name: S-ubiquitinyl-[E1 ubiquitin-activating enzyme]-L-cysteine:[E2 ubiquitin-conjugating enzyme] ubiquitinyl transferase
Also called: ubiquitin-carrier-protein E2; UBC (ambiguous); ubiquitin-conjugating enzyme E2

Reaction
  S-ubiquitinyl-[E1 ubiquitin-activating enzyme]-L-cysteine + [E2 ubiquitin-conjugating enzyme]-L-cysteine = [E1 ubiquitin-activating enzyme]-L-cysteine + S-ubiquitinyl-[E2 ubiquitin-conjugating enzyme]-L-cysteine

Substrates
  S-ubiquitinyl-[E1 ubiquitin-activating enzyme]-L-cysteine; [E2 ubiquitin-conjugating enzyme]-L-cysteine

Products
  [E1 ubiquitin-activating enzyme]-L-cysteine; S-ubiquitinyl-[E2 ubiquitin-conjugating enzyme]-L-cysteine

Comment
  The E2 ubiquitin-conjugating enzyme acquires the activated ubquitin from the E1 ubiquitin-activating enzyme (EC 6.2.1.45) and binds it via a transthioesterification reaction to itself. In the human enzyme the catalytic center is located at Cys-87 where ubiquitin is bound via its C-terminal glycine in a thioester linkage.

Orthologs
  ubiquitin-conjugating enzyme E2 B (UBE2B, RAD6B, K10574): human UBE2B
  ubiquitin-conjugating enzyme E2 L3 (UBE2L3, UBCH7, K04552): human UBE2L3
  ubiquitin-conjugating enzyme E2 G1 (UBE2G1, UBC7, K10575): human UBE2G1; Arabidopsis UBC13, UBC14, UBC7
  ubiquitin-conjugating enzyme E2 E (UBE2E, K20217): human UBE2E3, UBE2E1, UBE2E2; Arabidopsis FUS9
  Asfivirus ubiquitin-conjugating enzyme E2 (I215L, K26432)
  ubiquitin-conjugating enzyme E2 G2 (UBE2G2, UBC7, K04555): human UBE2G2; budding yeast UBC7
  ubiquitin-conjugating enzyme E2 N (UBE2N, BLU, K10580): human UBE2NL, UBE2N; budding yeast UBC13; Arabidopsis UBC36, UBC35
  ubiquitin-conjugating enzyme E2 T (UBE2T, HSPC150, K13960): human UBE2T; Arabidopsis UBC37
  ubiquitin-conjugating enzyme E2 C (UBE2C, UBC11, K06688): human UBE2C; budding yeast UBC11; Arabidopsis UBC20, UBC19
  peroxin-4 (PEX4, K10689): budding yeast PEX4; Arabidopsis PEX4
  ubiquitin-conjugating enzyme E2 U (UBE2U, K10584): human UBE2U
  ubiquitin-conjugating enzyme E2 H (UBE2H, UBC8, K10576): human UBE2H; budding yeast UBC8; Arabidopsis UBC5, UBC6, UBC4
  ubiquitin-conjugating enzyme E2 Q (UBE2Q, K10582): human UBE2QL1, UBE2Q1, UBE2Q2
  ubiquitin-conjugating enzyme E2 W (UBE2W, UBC16, K10688): human UBE2W; Arabidopsis ATUBC2-1, UBC16, UBC17, UBC18
  ubiquitin-conjugating enzyme E2 S (UBE2S, K10583): human UBE2S; Arabidopsis UBC22
  ubiquitin-conjugating enzyme E2 J2 (UBE2J2, NCUBE2, K04554): human UBE2J2; budding yeast UBC6; Arabidopsis UBC34, UBC33
  ubiquitin-conjugating enzyme E2 A (UBE2A, UBC2, K10573): human UBE2A; budding yeast RAD6; Arabidopsis UBC1, UBC2, UBC3
  ubiquitin/ISG15-conjugating enzyme E2 L6 (UBE2L6, UBCH8, K04553): human UBE2L6
  ubiquitin-conjugating enzyme (huntingtin interacting protein 2) (UBE2K, HIP2, K04649): human UBE2K; budding yeast UBC1; Arabidopsis UBC27
  ubiquitin-conjugating enzyme E2 J1 (UBE2J1, NCUBE1, K10578): human UBE2J1; Arabidopsis UBC32
  ubiquitin-conjugating enzyme E2 D (UBE2D, UBC4, K06689): human UBE2E3, UBE2D4, UBE2D1, UBE2D2, UBE2D3, UBE2E1, UBE2E2; budding yeast UBC4, UBC5; Arabidopsis UBC31, UBC28, UBC29, UBC11, UBC12, UBC8, UBC10, UBC30
  ubiquitin-conjugating enzyme E2 R (UBE2R, UBC3, K02207): human UBE2R2, CDC34; budding yeast CDC34
  ubiquitin-conjugating enzyme E2 Z (UBE2Z, K10585): human UBE2Z
  baculoviral IAP repeat-containing protein 6 (apollon) (BIRC6, BRUCE, K10586): human BIRC6

History
  EC 2.3.2.23 created 2015

References
  van Wijk SJ and Timmers HT. The family of ubiquitin-conjugating enzymes (E2s): deciding between life and death of proteins. FASEB J 24:981-93 (2010) PMID:19940261
  David Y et al. The E2 ubiquitin-conjugating enzymes direct polyubiquitination to preferred lysines. J Biol Chem 285:8595-604 (2010) PMID:20061386
  Papaleo E et al. Loop 7 of E2 enzymes: an ancestral conserved functional motif involved in the E2-mediated steps of the ubiquitination cascade. PLoS One 7:e40786 (2012) PMID:22815819
  Cook BW and Shaw GS. Architecture of the catalytic HPN motif is conserved in all E2 conjugating enzymes. Biochem J 445:167-74 (2012) PMID:22563859
  Li DF et al. The expression, purification and crystallization of a ubiquitin-conjugating enzyme E2 from Agrocybe aegerita underscore the impact of His-tag location on recombinant protein properties. Acta Crystallogr Sect F Struct Biol Cryst Commun 69:153-7 (2013) PMID:23385757
